Reaction: coumarin 120 + Z-Arg-Arg = Z-Arg-Arg-NHMec + H2O
Mass and charge balanced.
Compounds:
- coumarin 120 (MNXM16857; chebi:51771), C10H9NO2, charge 0, SMILES CC1=CC(=O)OC2=CC(N)=CC=C12
- Z-Arg-Arg (MNXM89303; chebi:10094), C20H32N8O5, charge 0, SMILES N=C(N)NCCC[C@H](NC(=O)[C@H](CCCNC(=N)N)NC(=O)OCC1=CC=CC=C1)C(=O)O
- Z-Arg-Arg-NHMec (MNXM741126; chebi:10095), C30H39N9O6, charge 0, SMILES CC1=CC(=O)OC2=CC(NC(=O)[C@H](CCCNC(=N)N)NC(=O)[C@H](CCCNC(=N)N)NC(=O)OCC3=CC=CC=C3)=CC=C12
- H2O (WATER; mnx:WATER), H2O, charge 0, SMILES [H]O[H]

The same reaction in each source database:
- SABIO-RK: H2O + Benzyloxycarbonyl-Arg-Arg-7-amino-4-methylcoumarin = NH2Mec + Benzyloxycarbonyl-Arg-Arg

Names: trypsin; cathepsin B
EC numbers: 3.4.21.4 (trypsin); 3.4.22; 3.4.22.1 (cathepsin B)
Source identifiers: SABIO-RK 11938
MetaNetX MNXR130932
